Pathway figure: Biosynthetic pathway of GPL
Paper: Retrobiosynthetic Approach Delineates the Biosynthetic Pathway and the Structure of the Acyl Chain of Mycobacterial Glycopeptidolipids. Archana Vats, et al. J Biol Chem. 2012 Aug 31;287(36):30677-30687. PMC3436312, F1
Candidate Homo sapiens genes, from OCR of the figure and alias matching: MPST, FGFR3, RPS27, NDUFAB1

Caption: Biosynthetic pathway of GPL. A, shown is organization of GPL gene cluster in M. smegmatis. B, shown is a schematic representation of the modular organization of PKS and non-ribosomal peptide synthetase (NRPS) of GPL cluster of M. smegmatis. Bimodular GPL-PKS contains different functional domains: ACP, KS, AT, ketoreductase (KR) in module I along with dehydratase (DH) and enoyl reductase (ER) in module II. The PKS product from module II is then transferred sequentially onto the non-ribosomal peptide synthetase modules (MPS1 and MPS2) of the GPL cluster, leading to the formation of peptidolipid backbone that undergoes further modifications to form GPLs.
